Reaction catalysed:
- N(4)-{beta-D-GlcNAc-(1->2)-alpha-D-Man-(1->3)-[beta-D-GlcNAc-(1->2)-alpha-D-Man-(1->6)]-beta-D-Man-(1->4)-beta-D-GlcNAc-(1->4)-beta-D-GlcNAc}-L-asparaginyl-[protein] + UDP-N-acetyl-alpha-D-glucosamine = N(4)-{beta-D-GlcNAc-(1->2)-alpha-D-Man-(1->3)-[beta-D-GlcNAc-(1->4)]-[beta-D-GlcNAc-(1->2)-alpha-D-Man-(1->6)]-beta-D-Man-(1->4)-beta-D-GlcNAc-(1->4)-beta-D-GlcNAc}-L-asparaginyl-[protein] + UDP + H(+)
Rhea reactions: N(4)-{beta-D-GlcNAc-(1->2)-alpha-D-Man-(1->3)-[beta-D-GlcNAc-(1->2)-alpha-D-Man-(1->6)]-beta-D-Man-(1->4)-beta-D-GlcNAc-(1->4)-beta-D-GlcNAc}-L-asparaginyl-[protein] + UDP-N-acetyl-alpha-D-glucosamine = N(4)-{beta-D-GlcNAc-(1->2)-alpha-D-Man-(1->3)-[beta-D-GlcNAc-(1->4)]-[beta-D-GlcNAc-(1->2)-alpha-D-Man-(1->6)]-beta-D-Man-(1->4)-beta-D-GlcNAc-(1->4)-beta-D-GlcNAc}-L-asparaginyl-[protein] + UDP + H(+) (RHEA:15509)
Pathways recorded on its proteins:
- Protein modification; protein glycosylation (3)

Swiss-Prot proteins (3 in 3 organisms):
- Homo sapiens (Human): MGAT3 (Q09327)
- Mus musculus (Mouse): Mgat3 (Q10470)
- Rattus norvegicus (Rat): Mgat3 (Q02527)

This is EC 2.4.1.144, beta-1,4-mannosyl-glycoprotein 4-beta-N-acetylglucosaminyltransferase.
Other names: beta-1,4-mannosyl-glycoprotein beta-1,4-N-acetylglucosaminyltransferase; GlcNAc-T III; GnTIII; N-acetylglucosaminyltransferase III; N-glycosyl-oligosaccharide-glycoprotein N-acetylglucosaminyltransferase III; uridine diphosphoacetylglucosamine-glycopeptide beta4-acetylglucosaminyltransferase III
Class: Transferases (EC 2.-.-.-) > Glycosyltransferases (EC 2.4.-.-) > Hexosyltransferases (EC 2.4.1.-)
Comments:
- The enzyme, found in vertebrates, participates in the processing of N-glycans in the Golgi apparatus.
- The residue added by the enzyme at position 4 of the beta-linked mannose of the trimannosyl core of N-glycans is known as a bisecting GlcNAc.
- Unlike GlcNAc residues added to other positions, it is not extended or modified.
- In addition, its presence prevents the action of other branching enzymes involved in the process such as GlcNAc-T IV (EC 2.4.1.145) and GlcNAc-T V (EC 2.4.1.155), and thus increased activity of GlcNAc-T III leads to a decrease in highly branched N-glycan structures.
- Formerly EC 2.4.1.51.
